MNXR178087: 3.2.1.141-RXN.d

Reaction: alpha,alpha-trehalose + CPD-1790 = a maltooligosyl-trehalose
Not balanced or not checked.
Compounds:
- alpha,alpha-trehalose (MNXM1364185; chebi:16551), C12H22O11, charge 0, SMILES OC[C@H]1O[C@H](O[C@H]2O[C@H](CO)[C@@H](O)[C@H](O)[C@H]2O)[C@H](O)[C@@H](O)[C@@H]1O
- CPD-1790 (MNXM507026; seedM:cpd28758)
- a maltooligosyl-trehalose (MNXM727353; metacycM:MALTOOLIGOSYLTREHALOSE), C18H31O16*, charge 0, SMILES [*]O[C@H]1[C@H](O)[C@@H](O)[C@@H](O[C@H]2[C@H](O)[C@@H](O)[C@@H](O[C@H]3O[C@H](CO)[C@@H](O)[C@H](O)[C@H]3O)O[C@@H]2CO)O[C@@H]1CO
EC numbers: 3.2.1.141 (4-alpha-D-{(1->4)-alpha-D-glucano}trehalose trehalohydrolase)

The same reaction in each source database:
- ModelSEED rxn27554 (3.2.1.141-RXN.d): MALTOOLIGOSYLTREHALOSE = TRHL + CPD-1790
